LEUTX (Homo sapiens): relations recorded in Comparative Toxicogenomics Database

LEUTX is affected by benzo[a]pyrene [PMID 27901495].